LGALS3BP: innate immunity interactions
Curated in InnateDB. Organism: Homo sapiens.

CD248 interacts with LGALS3BP (physical association). coimmunoprecipitation, neuroblastoma cell line, PMID 18490383
LGALS1 interacts with LGALS3BP (physical association). solid phase assay, PMID 11146440
LGALS3 interacts with LGALS3BP (physical association). cross-linking study, epithelial cell, melanoma cell line, PMID 8813152; coimmunoprecipitation, epithelial cell, colorectal adenocarcinoma cell line, PMID 8390986; coimmunoprecipitation, epithelial cell, colorectal adenocarcinoma cell line, PMID 1917996; solid phase assay, PMID 11146440; affinity chromatography technology, PMID 1917996
LGALS3BP interacts with FN1 (physical association). solid phase assay, PMID 9501082